# Meristem, leaf

Organism: Fragaria vesca
Source: GreenCells
Tissue: leaf

Published markers (5):
- LOC101294673 (cell division control protein 2 homolog C):  -
- LOC101311672 (cyclin-dependent kinase B2-1):  -
- LOC101298954 (G2/mitotic-specific cyclin-2-like):  -
- LOC101308911 (G2/mitotic-specific cyclin-2):  -
- LOC101303270 (cell division control protein 2 homolog):  -
